Signaling by the phosphatidylinositol-3-kinase (PI3K)-AKT- mammalian target of rapamycin (mTOR) pathway
Overview of the relevance of PI3K pathway in HR-positive breast cancer. N Vasan, et al. Ann Oncol. 2019 Dec;30(Suppl 10):x3-x11. PMC6923788, F1

Signaling by the phosphatidylinositol-3-kinase (PI3K)-AKT- mammalian target of rapamycin (mTOR) pathway. The PI3K-AKT-mTOR pathway is activated by various growth factor receptors such as HER2, fibroblast growth factor receptor 1 (FGFR1), insulin-like growth factor 1 R (IGF1R) among others. PI3K proteins are recruited to the plasma membrane, leading to phosphorylation of phosphatidylinositol 4,5-bisphosphate (PIP2) to generate phosphatidylinositol 3,4,5-trisphosphate (PIP3). PIP3 recruits to the membrane the AKT kinases that, once activated by PDK1 and mTORC2 phosphorylation, are able to phosphorylate TSC2 and negatively regulate the activity of the kinase mTOR. mTORC1 also phosphorylates and activates S6K. Also shown are few examples of PI3K-AKT-mTOR inhibitors in clinical trials.

Automatic matches of the figure's words to Homo sapiens gene names (unchecked): FGFR1, PDK1, TSC2
